purpurogallin
Rattus norvegicus, Comparative Toxicogenomics Database, MeSH C026133

Interactions in context:
- purpurogallin inhibits the reaction [CYP2E1 protein results in increased reduction of Tirapazamine] (PMID 7710944)

Effects on cell and tissue processes:
- purpurogallin inhibits the reaction [Chloroquine results in increased cell death], in Hepatocytes (PMID 17265541)
- purpurogallin inhibits the reaction [Chloroquine results in decreased glutathione biosynthetic process], in Hepatocytes (PMID 17265541)
- purpurogallin inhibits the reaction [Chloroquine results in increased lipid catabolic process], in Hepatocytes (PMID 17265541)
